MNXR99199: Fatty-acid--CoA ligase (isobutanoate transport via vectoral Co-A coupling)

Reaction: PMF (MNXM01) [side 1] + 2-methylpropanoyl-CoA (MNXM1104531) [side 1] + diphosphate (MNXM11) [side 1] + AMP (MNXM728294) [side 1] = PMF (MNXM01) [side 2] + Isobutyrate (MNXM1137661) [side 2] + ATP (MNXM3) [side 1] + CoA (MNXM727276) [side 1]
Not balanced or not checked. Transport between compartments.
Compounds:
- PMF (MNXM01; mnx:PMF), H, charge 1, SMILES [H+]
- 2-methylpropanoyl-CoA (MNXM1104531; chebi:57338), C25H38N7O17P3S, charge -4, SMILES CC(C)C(=O)SCCNC(=O)CCNC(=O)[C@H](O)C(C)(C)COP(=O)([O-])OP(=O)([O-])OC[C@H]1O[C@@H](N2C=NC3=C2N=CN=C3N)[C@H](O)[C@@H]1OP(=O)([O-])[O-]
- diphosphate (MNXM11; chebi:33019), HO7P2, charge -3, SMILES [H]OP(=O)([O-])OP(=O)([O-])[O-]
- AMP (MNXM728294; chebi:456215), C10H12N5O7P, charge -2, SMILES NC1=NC=NC2=C1N=CN2[C@@H]1O[C@H](COP(=O)([O-])[O-])[C@@H](O)[C@H]1O
- Isobutyrate (MNXM1137661; biggM:ibt)
- ATP (MNXM3; chebi:30616), C10H12N5O13P3, charge -4, SMILES NC1=NC=NC2=C1N=CN2[C@@H]1O[C@H](COP(=O)([O-])OP(=O)([O-])OP(=O)([O-])[O-])[C@@H](O)[C@H]1O
- CoA (MNXM727276; chebi:57287), C21H32N7O16P3S, charge -4, SMILES CC(C)(COP(=O)([O-])OP(=O)([O-])OC[C@H]1O[C@@H](N2C=NC3=C2N=CN=C3N)[C@H](O)[C@@H]1OP(=O)([O-])[O-])[C@@H](O)C(=O)NCCC(=O)NCCS

The same reaction in each source database:
- BiGG FACOAL40It2pp (Fatty-acid--CoA ligase (isobutanoate transport via vectoral Co-A coupling)): AMP C10H12N5O7P [cytosol] + H+ [cytosol] + Diphosphate [cytosol] + Isobutyryl-CoA [cytosol] = ATP C10H12N5O13P3 [cytosol] + Coenzyme A [cytosol] + H+ [periplasm] + Isobutyrate [periplasm]
